mTOR signaling pathway and its functions
The Regulatory Effects of mTOR Complexes in the Differentiation and Function of CD4+ T Cell Subsets. Peng Wang, et al. J Immunol Res. 2020;2020:3406032. PMC7195637, Figure 1

mTOR signaling pathway and its functions. After receiving the extracellular signals, including glucose, amino acids, or growth factor, a series of signaling molecules (Ras, PI3K, AKT, and so on) upstream of mTORC1 are activated; then, mTORC1 and its downstream molecules are activated to regulate a series of cellular processes, such as protein synthesis, autophagy, and mitochondrial metabolism. How mTORC2 is regulated has not been thoroughly studied. mTORC2 mainly regulates cell survival, metabolism, and cytoskeleton organization through SGK1 and PKCα, respectively. mTORC1 and mTORC2 are linked through AKT.

Automatic matches of the figure's words to Homo sapiens gene names (unchecked): TSC2, TSC1, DEPTOR, PC, TFEB, ATG13
